xylitol degradation I

Organisms with evidence: Trichoderma reesei, Mycolicibacterium smegmatis, Aspergillus oryzae, Morganella morganii, Bacillus subtilis subsp. subtilis str. 168, Escherichia coli str. K-12 substr. MG1655, Bos taurus, Aspergillus niger, Klebsiella aerogenes, Escherichia coli C, Pseudomonas fluorescens
Source: MetaCyc

Reaction steps:
1. xylitol + NAD+ <=> D-xylulose + NADH + H+ (EC 1.1.1.9; D-XYLULOSE-REDUCTASE-RXN)
   enzyme: NAD-dependent xylitol dehydrogenase, gene not recorded; activated by L-cysteine; inhibited by p-chloromercuribenzoate
   enzyme: NAD-xylitol dehydrogenase [Trichoderma reesei], encoded by xdh1 (Q876R2)
   enzyme: xylitol dehydrogenase, gene not recorded (protein sorbitol dehydrogenase subunit)
   enzyme: xylitol dehydrogenase [Mycobacterium smegmatis], encoded by eltD (MSMEG_3265)
   enzyme: D-xylitol dehydrogenase, gene not recorded (protein sorbitol dehydrogenase subunit)
   enzyme: NAD+-dependent xylitol dehydrogenase [Aspergillus oryzae], encoded by xdhA (AO090038000631)
   enzyme: xylitol dehydrogenase [Morganella morganii], encoded by Q59545
   enzyme: D-xylitol dehydrogenase [Bacillus subtilis], encoded by gutB (BSU06150); cofactors: Zn2+
2. D-xylulose + ATP => H+ + D-xylulose 5-phosphate + ADP (EC 2.7.1.17; XYLULOKIN-RXN)
   enzyme: xyulokinase, gene not recorded
   enzyme: xylulokinase [Escherichia coli], encoded by xylB (b3564); cofactors: Mg2+; inhibited by adenylyl-imidodiphosphate (competitive), 5-fluoro-xylulose (competitive); located in cytosol
   enzyme: xylulose kinase, gene not recorded
   enzyme: D-xyulokinase, gene not recorded
   enzyme: D-xylulokinase, gene not recorded
   enzyme: D-xylulokinase [Bos taurus], encoded by XYLB (Q3SYZ6); inhibited by cyclic-AMP (competitive), AMP (competitive), ADP (competitive)
   enzyme: D-xylulose kinase [Aspergillus niger], encoded by xkiA (Q8X167); inhibited by AMP, ADP
   enzyme: D-xyulokinase [Enterobacter aerogenes], encoded by dalK
   enzyme: D-xyulokinase [Escherichia coli], encoded by atlB
   enzyme: D-xyulokinase [Pseudomonas fluorescens], encoded by mtlY

Genes (11): xdh1, eltD, xdhA, Q59545, gutB, xylB, XYLB, xkiA, dalK, atlB, mtlY

Identifier: LARABITOLUTIL-PWY
Synonyms: L-arabitol and xylitol utilization; L-arabitol and xylitol degradation
Pathway class: Xylitol Degradation
Part of: superpathway of pentose and pentitol degradation
Linked pathways: D-xylulose 5-phosphate -> pentose phosphate pathway (non-oxidative branch) I
Expected taxonomic range: Vertebrata; Fungi; Pseudomonadota
Key reactions: xylitol dehydrogenase
